Reactions and enzymes of one metabolic pathway
- adenosine deaminase (EC 3.5.4.4) [Homo sapiens ADA2, ADA, LACC1; Mus musculus Ada, Lacc1; Escherichia coli K-12 add, pgeF]: adenosine + H2O = inosine + NH3
   note: natural substrates
   ids: KEGG R01560; MetaCyc ADENODEAMIN-RXN; SABIO-RK 134; BRENDA BR22741
- purine-nucleoside phosphorylase (EC 2.4.2.1) [Homo sapiens LACC1, PNP; Mus musculus Lacc1, Pnp; Saccharomyces cerevisiae S288C PNP1; Escherichia coli K-12 deoD, pgeF, ppnP, xapA; Bacillus subtilis subsp. subtilis str. 168 deoD, pgeF, punA]; S-methyl-5'-thioadenosine phosphorylase (EC 2.4.2.28) [Homo sapiens LACC1, MTAP; Mus musculus Lacc1, Mtap; Saccharomyces cerevisiae S288C MEU1; Escherichia coli K-12 pgeF]; S-methyl-5'-thioinosine phosphorylase (EC 2.4.2.44): adenosine + phosphate = adenine + alpha-D-ribose 1-phosphate
   note: natural substrates
   ids: KEGG R01561; MetaCyc ADENPHOSPHOR-RXN; SABIO-RK 133; BRENDA BS323170
- xanthine phosphoribosyltransferase (EC 2.4.2.22) [Escherichia coli K-12 gpt; Bacillus subtilis subsp. subtilis str. 168 xpt]; adenine phosphoribosyltransferase (EC 2.4.2.7) [Homo sapiens APRT; Mus musculus Aprt; Saccharomyces cerevisiae S288C APT1, APT2; Escherichia coli K-12 apt; Arabidopsis thaliana APT1, APT2, APT3, APT4, APT5; Bacillus subtilis subsp. subtilis str. 168 apt]; hypoxanthine phosphoribosyltransferase (EC 2.4.2.8) [Homo sapiens HPRT1; Mus musculus Hprt1; Saccharomyces cerevisiae S288C HPT1; Escherichia coli K-12 hpt; Bacillus subtilis subsp. subtilis str. 168 hprT]: IMP + diphosphate = hypoxanthine + 5-phospho-alpha-D-ribose 1-diphosphate
   note: natural substrates
   ids: KEGG R01132; MetaCyc HYPOXANPRIBOSYLTRAN-RXN; SABIO-RK 81; BRENDA BR47537
- purine-nucleoside phosphorylase (EC 2.4.2.1) [Homo sapiens LACC1, PNP; Mus musculus Lacc1, Pnp; Saccharomyces cerevisiae S288C PNP1; Escherichia coli K-12 deoD, pgeF, ppnP, xapA; Bacillus subtilis subsp. subtilis str. 168 deoD, pgeF, punA]; guanosine phosphorylase (EC 2.4.2.15); S-methyl-5'-thioadenosine phosphorylase (EC 2.4.2.28) [Homo sapiens LACC1, MTAP; Mus musculus Lacc1, Mtap; Saccharomyces cerevisiae S288C MEU1; Escherichia coli K-12 pgeF]; uridine phosphorylase (EC 2.4.2.3) [Homo sapiens UPP1, UPP2; Mus musculus Upp1, Upp2; Escherichia coli K-12 udp]; S-methyl-5'-thioinosine phosphorylase (EC 2.4.2.44): inosine + phosphate = hypoxanthine + alpha-D-ribose 1-phosphate
   note: natural substrates
   ids: KEGG R01863; MetaCyc INOPHOSPHOR-RXN; SABIO-RK 125; BRENDA BS323149
Gene names in square brackets are Swiss-Prot proteins with that EC number.

Pathway: adenine and adenosine salvage III (MetaCyc pathway; reactions matched in BKMS-react)